Data on one enzyme class from the literature (BRENDA) (part 4 of 17)
Reaction: 2 glutathione +

Substrates and products (continued):
- GSSG + NADPH -> glutathione + NADP+ (glutathione or other disulfides, e.g.: bis-L-gamma-glutamyl-L-cystinyl-bis-beta-alanine); Escherichia coli, Rattus norvegicus, Saccharomyces cerevisiae, Penicillium chrysogenum, Hemicentrotus pulcherrimus, Escherichia coli B / ATCC 11303, Escherichia coli Crookes, Escherichia coli M191-6 [Williams 1976, Schirmer 1989]
- GSSG + NADPH -> glutathione + NADP+ (glutathione-S-sulfonate); Saccharomyces cerevisiae [Schirmer 1989]
- GSSG + NADPH -> glutathione + NADP+ (highly specific for GSSG); Euglena gracilis, Euglena gracilis Z [Montrichard 1999]
- GSSG + NADPH -> glutathione + NADP+ (methylene blue and L-cystine slowly); Acidithiobacillus thiooxidans [Tano 1976]
- GSSG + NADPH -> glutathione + NADP+ (methylene blue as electron acceptor); Plasmodium falciparum [Bohme 2000]
- GSSG + NADPH -> glutathione + NADP+ (mixed disulfide between coenzyme A and glutathione); Homo sapiens, Rattus norvegicus, Saccharomyces cerevisiae, Limnospira maxima, Moniezia expansa [Schirmer 1989, Rendon 1986, Carlberg 1977, McCallum 1995]
- GSSG + NADPH -> glutathione + NADP+ (no activity); Spinacia oleracea, Allochromatium vinosum [Wirth 1978, Chung 1975]
- GSSG + NADPH -> glutathione + NADP+ (reverse reaction only if very high concentration of NADP+ and glutathione present); Spinacia oleracea [Halliwell 1978]
- GSSG + NADPH -> glutathione + NADP+ (slight activity with D,L-lipoate); Homo sapiens [Schirmer 1989]
- GSSG + NADPH -> glutathione + NADP+ (slight activity with bis-N,N'-(gamma-glutamylcystine)); Saccharomyces cerevisiae [Schirmer 1989]
- GSSG + NADPH <=> glutathione + NADP+; Homo sapiens, Mus musculus, Sus scrofa, Bos taurus, Oryctolagus cuniculus, Spinacia oleracea, Meriones unguiculatus, Allochromatium vinosum, Scombridae, Plasmodium vinckei, Litomosoides carinii, Bufo bufo, Escherichia coli, Oryza sativa [Williams 1976, Schirmer 1989, Schulz 1978, Worthington 1974, Worthington 1976, Krohne-Ehrich 1971, Untucht-Grau 1981, Krauth-Siegel 1985, Ermler 1991, Ida 1971b, Krauth-Siegel 1989]
- GSSG + NADPH <=> glutathione + NADP+ (ferricyanide and 2,6-dichlorophenolindophenol as electron acceptors); Equus caballus [Garcia-Alfonso 1993]
- GSSG + NADPH <=> glutathione + NADP+ (glutathione or other disulfides, e.g.: bis-L-gamma-glutamyl-L-cystinyl-bis-beta-alanine); Escherichia coli, Rattus norvegicus, Saccharomyces cerevisiae, Penicillium chrysogenum, Escherichia coli B / ATCC 11303, Escherichia coli Crookes, Escherichia coli M191-6 [Williams 1976, Schirmer 1989]
- GSSG + NADPH <=> glutathione + NADP+ (glutathione-S-sulfonate); Saccharomyces cerevisiae [Schirmer 1989]
- GSSG + NADPH <=> glutathione + NADP+ (highly specific for GSSG); Triticum aestivum [Lascano 2001]
- GSSG + NADPH <=> glutathione + NADP+ (methylene blue as electron acceptor); Plasmodium falciparum [Bohme 2000]
- GSSG + NADPH <=> glutathione + NADP+ (mixed disulfide between coenzyme A and glutathione); Homo sapiens, Rattus norvegicus, Saccharomyces cerevisiae, Equus caballus [Schirmer 1989, Garcia-Alfonso 1993]
- GSSG + NADPH <=> glutathione + NADP+ (slight activity with D,L-lipoate); Homo sapiens [Schirmer 1989]
- GSSG + NADPH <=> glutathione + NADP+ (slight activity with bis-N,N'-(gamma-glutamylcystine)); Saccharomyces cerevisiae [Schirmer 1989]
- GSSG + NADPH => glutathione + NADP+; Bos taurus, Escherichia coli, Rattus norvegicus, Homo sapiens, Anabaena sp. [Schirmer 1989, Williams 1971, Carlberg 1985a, Nordhoff 1997, Jiang 1999, Danielson 1999, Gallwitz 1999]
- GSSG + NADPH => glutathione + NADP+ (glutathione or other disulfides, e.g.: bis-L-gamma-glutamyl-L-cystinyl-bis-beta-alanine); Escherichia coli, Rattus norvegicus [Schirmer 1989]
- GSSG + NADPH => glutathione + NADP+ (highly specific for GSSG); Euglena gracilis, Euglena gracilis Z, Chlamydomonas reinhardtii [Shigeoka 1987, Takeda 1993]
- GSSG + NADPH => glutathione + NADP+ (mixed disulfide between coenzyme A and glutathione); Homo sapiens, Rattus norvegicus [Schirmer 1989]
- GSSG + NADPH => glutathione + NADP+ (slight activity with D,L-lipoate); Homo sapiens [Schirmer 1989]
- menadione + NADPH + H+ -> ?; Homo sapiens, Plasmodium falciparum [Morin 2008]
- peroxynitrite + NADPH -> nitrite + H2O + NADP+; Plasmodium falciparum, Homo sapiens [Savvides 2002]
- quinoline-5,8-dione + NADPH + H+ -> ?; Homo sapiens, Plasmodium falciparum [Morin 2008]
- quinoxaline-5,8-dione + NADPH + H+ -> ?; Homo sapiens, Plasmodium falciparum [Morin 2008]
- S-nitrosoglutathione + NADPH + H+ -> ? + NADP+; Schizosaccharomyces pombe [Sahoo 2006]
- tetramethyl-1,4-benzoquinone + NADPH -> ?; Plasmodium falciparum [Grellier 2010]
- trimethyl-1,4-benzoquinone + NADPH -> ?; Plasmodium falciparum [Grellier 2010]
- trimethyl-aziridinyl-1,4-benzoquinone + NADPH -> ?; Plasmodium falciparum [Grellier 2010]
- trypanothione + NADPH -> reduced trypanothione + NADP+; Escherichia coli, Homo sapiens [Henderson 1991]
- trypanothione + NADPH -> reduced trypanothione + NADP+ (recombinant glutathione-trypanothione reductase-like enzyme); Homo sapiens [Stoll 1997]

Cofactors:
- as malaria brings riboflavin deficiency, in effection regions a large portion of enzymes miss FAD, but are as well active; Homo sapiens [Krauth-Siegel 1989]
- no activity with FMN; Rattus norvegicus, Hemicentrotus pulcherrimus, Chlamydomonas reinhardtii [Carlberg 1975, Ii 1974, Takeda 1993]
- total lack of activity with 3-acetylpyridine NADH; Equus caballus [Garcia-Alfonso 1993]
- deamino-NADPH (69% of the activity with NADPH); Equus caballus [Garcia-Alfonso 1993]
- FAD; Homo sapiens, Rattus norvegicus, Penicillium chrysogenum, Hemicentrotus pulcherrimus, Escherichia coli, Plasmodium falciparum, Schistosoma mansoni, Mus musculus, Saccharomyces cerevisiae, Kluyveromyces lactis, Ipomoea batatas, Chlorocebus aethiops, Bos taurus, Oryza sativa, Neospora caninum [Williams 1976, Pigiet 1977, Stoll 1997, Sarma 2003, Bauer 2006, Scott 2008, Angelucci 2008, Park 2009, Sentuerk 2008, Sentuerk 2009, Cardoso 2008, Tarrio 2008, Chen 2009, Senturk 2008, Senturk 2009, Sharma 2009, Iribarne 2009, Rousar 2010, Zhao 2009a, Grellier 2010, Li 2010, Zhao 2009b, Tandogan 2010b, Liu 2009, Kim 2012]
- FAD; further papers [Wu 2013, Venancio-Brochi 2021]
- FAD (1 mol of FAD per mol of subunit); Meriones unguiculatus, Bos taurus [Le Trang 1983, Carlberg 1981b]
- FAD (1.2 mol per mol of enzyme subunit bound); Taenia crassiceps [Rendon 2004]
- FAD (2 mol of FAD per mol of enzyme); Rattus norvegicus, Bos taurus, Ovis aries, Phycomyces blakesleeanus, Sus scrofa, Oryza sativa [Carlberg 1985a, Acan 1989, Montero 1988, Boggaram 1979, Boggaram 1978, Carlberg 1981b, Carlberg 1975, Ida 1971a, Ida 1971b]
- FAD (4 thiol groups per FAD); Saccharomyces cerevisiae [Williams 1976]
- FAD (5 thiol groups per FAD); Escherichia coli [Williams 1976]
- FAD (FAD enzyme); Plasmodium falciparum, Mus musculus, Escherichia coli, Homo sapiens, Rattus norvegicus, Sus scrofa, Saccharomyces cerevisiae, Bos taurus, Oryctolagus cuniculus, Penicillium chrysogenum, Spinacia oleracea, Meriones unguiculatus, Allochromatium vinosum, Scombridae, Plasmodium vinckei, Limnospira maxima, Anabaena sp., Hemicentrotus pulcherrimus, Oryza sativa, Rhodospirillum rubrum, Trypanosoma brucei rhodesiense, Trypanosoma brucei gambiense, Chlamydomonas reinhardtii [Krauth-Siegel 1996, Schirmer 1989, Colman 1971, Carlberg 1985a, Moroff 1978, Schulz 1978, Boggaram 1979, Boggaram 1978, Worthington 1975, Nakashima 1976, Krohne-Ehrich 1971, Untucht-Grau 1981, Krauth-Siegel 1985, Rendon 1986, Zanetti 1979, Zanetti 1986, Le Trang 1983, Serrano 1984, Carlberg 1981b, Wirth 1978, Chung 1975, Ii 1974, Ida 1971b, Boll 1969, Bohme 2000]
- FAD (FAD enzyme); further papers [Cunningham 1994, Nordhoff 1997, Takeda 1993, Pandey 1997, Danielson 1999, Krauth-Siegel 1989, Gallwitz 1999]
- FAD (activity with diverse FAD analogues); Homo sapiens [Krauth-Siegel 1985]
- FAD (amino acid sequence of FAD-binding domain); Homo sapiens [Untucht-Grau 1981]
- FAD (color of the purified enzyme is yellow, and it has an absorption spectrum characteristic of flavoproteins); Colwellia psychrerythraea [Ji 2015]
- FAD (each mol of enzyme subunit binds 0.97 mol of FAD); Rattus norvegicus [Can 2010]
- FAD (flavoenzyme, interaction with Asp311 and Leu352, binding domain structure); Plasmodium falciparum [Sarma 2003]
- FAD (properties of glutathione reductase reconstituted with FAD analogues); Homo sapiens, Oryctolagus cuniculus [Krauth-Siegel 1985, Zanetti 1986]
- FAD (required for activity); Escherichia coli [Knapp 2004]
- FAD (the enzyme contains one FAD per monomer); Vigna radiata var. radiata, Beta vulgaris, Triticum aestivum, Spinacia oleracea, Pisum sativum, Zea mays, Nicotiana tabacum, Glycine max, Arachis hypogaea, Cucumis sativus, Oryza sativa, Cucumis melo, Cajanus cajan, Citrullus lanatus, Acorus calamus, Citrus trifoliata [Gill 2013]
- FAD (the enzyme possesses the flavin adenine dinucleotide binding motif); Psychrobacter sp. ANT206 [Wang 2020]
- ferricyanide; Equus caballus [Garcia-Alfonso 1993]
- flavin; Bos taurus, Setaria cervi [Tandogan 2011, Yadav 2013]
- flavin (1.06 mol of flavin per mol of subunit); Limnospira maxima [Rendon 1986]
- flavin (flavoprotein); Mus musculus, Escherichia coli, Homo sapiens, Rattus norvegicus, Sus scrofa, Saccharomyces cerevisiae, Bos taurus, Oryctolagus cuniculus, Penicillium chrysogenum, Spinacia oleracea, Meriones unguiculatus, Allochromatium vinosum, Scombridae, Plasmodium vinckei, Oryza sativa, Equus caballus [Schirmer 1989, Carlberg 1985a, Mata 1984, Ida 1971a, Garcia-Alfonso 1993]
- NADH; Rattus norvegicus, Sus scrofa, Spinacia oleracea, Allochromatium vinosum, Homo sapiens, Picea rubens, Chlamydomonas reinhardtii, Plasmodium falciparum [Schirmer 1989, Worthington 1976, Hausladen 1994, Serrano 1993, Bohme 2000]
- NADH (1.3% activity of that with NADPH); Euglena gracilis [Shigeoka 1987]
- NADH (10% activity of that with NADPH); Spinacia oleracea, Rattus norvegicus [Wirth 1978, Carlberg 1975]
- NADH (2% activity of that with NADPH); Homo sapiens [Moroff 1978]
- NADH (200times less effective than NADPH); Sus scrofa [Boggaram 1978]
- NADH (20times higher activity with NADH than with NADPH); Pisum sativum [Bielawski 1986]
- NADH (20times less activity than with NADPH); Homo sapiens [Schirmer 1989]
- NADH (3% activity of that with NADPH); Rhodospirillum rubrum [Boll 1969]
- NADH (48fold less activity than with NADPH); Anabaena sp. [Danielson 1999]
- NADH (8.5% of the activity with NADPH); Equus caballus [Garcia-Alfonso 1993]
- NADH (NADH is used as a coenzyme by rat kidney glutathione reductase but with a lower efficiency (32.7%) than NADPH); Rattus norvegicus [Can 2010]
- NADH (a single enzyme uses both NADPH and NADH as hydrogen donors); Homo sapiens [Nakashima 1976]
- NADH (activity relative to NADPH: 0.5%); Sus scrofa [Boggaram 1979]
- NADH (enzyme can utilize both NADH and NADPH, more active with NADPH); Achromobacter starkeyi [Ruiz-Herrera 1968]
- NADH (less than 1% activity of that with NADPH); Hemicentrotus pulcherrimus [Ii 1974]
- NADH (low activity with NADH); Plasmodium falciparum, Homo sapiens, Spinacia oleracea, Acidithiobacillus thiooxidans, Anabaena sp. [Krauth-Siegel 1996, Worthington 1974, Halliwell 1978, Tano 1976, Jiang 1999]
- NADH (specific for NADH); Allochromatium vinosum [Chung 1975]
- NADPH; Escherichia coli, Homo sapiens, Rattus norvegicus, Saccharomyces cerevisiae, Penicillium chrysogenum, Hemicentrotus pulcherrimus, Mus musculus, Sus scrofa, Bos taurus, Oryctolagus cuniculus, Spinacia oleracea, Meriones unguiculatus, Scombridae, Plasmodium vinckei, Litomosoides carinii, Bufo bufo, Medicago sativa, Onobrychis viciifolia, Ovis aries, Phycomyces blakesleeanus, Triticum aestivum, Pisum sativum, Anabaena sp., Acidithiobacillus thiooxidans, Allochromatium vinosum, Oryza sativa, Rhodospirillum rubrum, Equus caballus, Plasmodium falciparum, Cyberlindnera mrakii, Acidithiobacillus ferrooxidans, Triticum turgidum subsp. durum, Gallus gallus, Physarum polycephalum, Taenia crassiceps, Trachemys scripta, Oncorhynchus mykiss, Schistosoma mansoni, Riccia fluitans, Kluyveromyces lactis, Ipomoea batatas, Cyprinus carpio, Nicotiana tabacum, Pteris vittata, Pteris ensiformis, Arabidopsis thaliana, Chlorocebus aethiops, Camelus dromedarius, Setaria cervi, Vigna radiata var. radiata, Beta vulgaris, Zea mays, Glycine max, Arachis hypogaea, Cucumis sativus, Cucumis melo, Cajanus cajan, Citrullus lanatus, Acorus calamus, Citrus trifoliata, Haemonchus contortus, Colwellia psychrerythraea, Lithobates sylvaticus, Cenchrus americanus [Williams 1976, Schirmer 1989, Colman 1971, Carlberg 1985a, Moroff 1978, Schulz 1978, Scrutton 1987, Kidambi 1990, Acan 1989, Wong 1988, Montero 1988, Harding 1973, Worthington 1974, Worthington 1975, Krohne-Ehrich 1971, Untucht-Grau 1981, Krauth-Siegel 1985, Connell 1986, Zanetti 1986, Malaisse 1985, Mata 1984, Ermler 1991, Carlberg 1981a, Serrano 1984, Carlberg 1981b]
- NADPH; further papers [Lopez-Barea 1979, Wirth 1978, Halliwell 1978, Carlberg 1977, Pigiet 1977, Tano 1976, Mannervik 1976, Chung 1975, Ii 1974, Ida 1971b, Boll 1969, Garcia-Alfonso 1993, Bohme 2000, Levron 2000, Francescutti 1996, Iio 1993, Miki 1996, Sugio 1995, De Lamotte 2000, Stoll 1997, Gallwitz 1999, Tsai 2005, Erat 2005a, Landino 2004, Knapp 2004]

Enzyme: EC 1.8.1.7: glutathione-disulfide reductase.

References:
[Krauth-Siegel 1996] Krauth-Siegel, R.L.; Mueller, J.G.; Lottspeich, F.; Schirmer, R.H. Glutathione reductase and glutamate dehydrogenase of Plasmodium falciparum, the causative agent of tropical malaria (1996), Eur. J. Biochem., 235, 345-350.
[Williams 1976] Williams, C.H. Flavin-containing dehydrogenases (1976), The Enzymes, 3rd Ed. (Boyer, P. D. , ed. ), 13, 89-173.
[Schirmer 1989] Schirmer, R.H.; Krauth-Siegel, R.L.; Schulz, G.E. Glutathione reductase (1989), Coenzymes and cofactors, Glutathione, Chem. Biochem. Med. Aspects Pt. A (Dolphin D, Poulson R, Avromonic O, eds. ) John Wiley & Sons, New York, 3, 553-596.
[Colman 1971] Colman, R.F. Glutathione reductase (yeast) (1971), Methods Enzymol., 17, 500-503.
[Williams 1971] Williams, C.H.; Arscott, L.D. Glutathione reductase (Escherichia coli) (1971), Methods Enzymol., 17, 503-509.
[Carlberg 1985a] Carlberg, I.; Mannervik, B. Glutathione reductase (1985), Methods Enzymol., 113, 484-490.
[Moroff 1978] Moroff, G.; Kosow, D.P. Characterization of human platelet glutathione reductase (1978), Biochim. Biophys. Acta, 527, 327-336.
[Ruiz-Herrera 1968] Ruiz-Herrera, J.; Amezcua-Ortega, R.; Trujillo, A. Purification and properties of a disulfide reductase obtained from Achromobacter starkeyi (1968), J. Biol. Chem., 243, 4083-4088.
[Schulz 1978] Schulz, G.E.; Schirmer, R.H.; Pai, E.F. The three-diemensional structure of glutathione reductase and its substrate complexes at 0.3 nm resolution (1978), Flavins and Flavoproteins (Proc. Int. Symp. , 6th, Meeting, Yagi, K. , Yamano, T. , eds. ), , 557-567.
[Scrutton 1987] Scrutton, N.S.; Berry, A.; Perham, R.N. Purification and characterization of glutathione reductase encoded by a cloned and over-expressed gene in Escherichia coli (1987), Biochem. J., 245, 875-880.
[Kidambi 1990] Kidambi, S.P.; Mahan, J.R.; Matches, A.G. Purification and thermal dependence of glutathione reductase from two forage legume species (1990), Plant Physiol., 92, 363-367.
[Acan 1989] Acan, N.L.; Tezcan, E.F. Sheep brain glutathione reductase: purification and general properties (1989), FEBS Lett., 250, 72-74.
[Wong 1988] Wong, K.K.; Vanoni, M.A.; Blanchard, J.S. Glutathione reductase: solvent equilibrium and kinetic isotope effects (1988), Biochemistry, 27, 7091-7096.
[Montero 1988] Montero, S.; De Arriaga, D.; Soler, J. Purification and characterization of glutathione reductase from mycelium of Phycomyces blakesleeanus (1988), Biochim. Biophys. Acta, 952, 56-66.
[Shigeoka 1987] Shigeoka, S.; Onishi, T.; Nakano, Y.; Kitaoka, S. Characterization and physiological function of glutathione reductase in Euglena gracilis z (1987), Biochem. J., 242, 511-515.
[Boggaram 1979] Boggaram, V.; Brobjer, T.; Larson, K.; Mannervik, B. Purification of glutathione reductase from porcine erythrocytes by the use of affinity chromatography on 2,5-ADP-Sepharose 4B and crystallization of the enzyme (1979), Anal. Biochem., 98, 335-340.
[Boggaram 1978] Boggaram, V.; Larson, K.; Mannervik, B. Characterization of glutathione reductase from porcine erythrocytes (1978), Biochim. Biophys. Acta, 527, 337-347.
[Harding 1973] Harding, J.J. Affinity chromatography in the purification of glutathione reductase (1973), J. Chromatogr., 77, 191-199.
[Worthington 1974] Worthington, D.J.; Rosemeyer, M.A. Human glutathione reductase: purification of the crystalline enzyme from erythrocytes (1974), Eur. J. Biochem., 48, 167-177.
[Worthington 1976] Worthington, D.J.; Rosemeyer, M.A. Glutathione reductase from human erythrocytes. Catalytic properties and aggregation (1976), Eur. J. Biochem., 67, 231-238.
[Worthington 1975] Worthington, D.J.; Rosemeyer, M.A. Glutathione reductase from human erythrocytes. Molecular weight, subunit composition and aggregation properties (1975), Eur. J. Biochem., 60, 459-466.
[Nakashima 1976] Nakashima, K.; Miwa, S.; Yamauchi, K. Human erythrocyte glutathione reductase. I. Purification and properties (1976), Biochim. Biophys. Acta, 445, 309-323.
[Krohne-Ehrich 1971] Krohne-Ehrich, G.; Schirmer, R.H.; Untucht-Grau, R. Glutathione reductase from human erythrocytes (1971), Eur. J. Biochem., 80, 65-71.
[Untucht-Grau 1981] Untucht-Grau, R.; Schirmer, R.H.; Schirmer, I.; Krauth-Siegel, R.L. Glutathione reductase from human erythrocytes: amino-acid sequence of the structurally known FAD-binding domain (1981), Eur. J. Biochem., 120, 407-419.
[Krauth-Siegel 1985] Krauth-Siegel, R.L.; Schirmer, R.H.; Ghisla, S. FAD analogues as prosthetic groups of human glutathione reductase. Properties of the modified enzyme species and comparisons with the active site structure (1985), Eur. J. Biochem., 148, 335-344.
[Connell 1986] Connell, J.P.; Mullet, J.E. Pea chloroplast glutathione reductase: purification and characterization (1986), Plant Physiol., 82, 351-356.
[Bielawski 1986] Bielawski, W.; Joy, K.W. Properties of glutathione reductase from chloroplasts and roots of pea (1986), Phytochemistry, 25, 2261-2265.
[Rendon 1986] Rendon, J.L.; Calcagno, M.; Mendoza-Hernandez, G.; Ondarza, R.N. Purification, properties, and oligomeric structure of glutathione reductase from the cyanobacterium Spirulina maxima (1986), Arch. Biochem. Biophys., 248, 215-223.
[Zanetti 1979] Zanetti, G. Rabbit liver glutathione reductase. Purification and properties (1979), Arch. Biochem. Biophys., 198, 241-246.
[Zanetti 1986] Zanetti, G.; Beretta, C.; Malandra, D. Properties of rabbit liver glutathione reductase reconstituted with FAD analogs (1986), Arch. Biochem. Biophys., 244, 831-837.
[Malaisse 1985] Malaisse, W.J.; Dufrane, S.P.; Mathias, P.C.F.; Carpinelli, A.R.; Malaisse-Lagae, F.; Garcia-Morales, P.; Valverde, I.; Sener, A. The coupling of metabolic to secretory events in pancreatic islets. The possible role of glutathione reductase (1985), Biochim. Biophys. Acta, 844, 256-264.
[Mata 1984] Mata, A.M.; Pinto, M.C. Purification by affinity chromatography of glutathione reductase (EC 1.6.4.2) from Escherichia coli and characterization of such enzyme (1984), Z. Naturforsch. C, 39, 908-915.
[Ermler 1991] Ermler, U.; Schulz, G.E. The three-dimensional structure of glutathione reductase from Escherichia coli at 3.0 A resolution (1991), Proteins Struct. Funct. Genet., 9, 174-179.
[Carlberg 1981a] Carlberg, I.; Altmejd, B.; Mannervik, B. Purification and immunological studies of glutathione reductase from rat liver. Evidence for an antigenic determinant at the nucleotide-binding domain of the enzyme (1981), Biochim. Biophys. Acta, 677, 146-152.
[Le Trang 1983] Le Trang, N.; Bhargava, K.K.; Cerami, A. Purification of glutathione reductase from gerbil liver in two steps (1983), Anal. Biochem., 133, 94-99.
[Serrano 1984] Serrano, A.; Rivas, J.; Losada, M. Purification and properties of glutathione reductase from the cyanobacterium Anabaena sp. strain 7119 (1984), J. Bacteriol., 158, 317-324.
[Carlberg 1981b] Carlberg, I.; Mannervik, B. Purification and characterization of glutathione reductase from calf liver. An improved procedure for affinity chromatography on 2,5-ADP-Sepharose 4B (1981), Anal. Biochem., 116, 531-536.
[Lopez-Barea 1979] Lopez-Barea, J.; Lee, C.Y. Mouse-liver glutathione reductase. Purification, kinetics, and regulation (1979), Eur. J. Biochem., 98, 487-499.
[Wirth 1978] Wirth, E.; Latzko, E. Partial purification and properties of spinach leaf glutathione reductase (1978), Z. Pflanzenphysiol., 89, 69-75.
[Halliwell 1978] Halliwell, B.; Foyer, C.H. Properties and physiological function of a glutathione reductase purified from spinach leaves by affinity chromatography (1978), Planta, 139, 9-17.
[Carlberg 1977] Carlberg, I.; Mannervik, B. Purification by affinity chromatography of yeast glutathione reductase, the enzyme responsible for the NADPH-dependent reduction of the mixed disulfide of coenzyme A and glutathione (1977), Biochim. Biophys. Acta, 484, 268-274.
[Pigiet 1977] Pigiet, V.P.; Conley, R.R. Purification of thioredoxin, thioredoxin reductase, and glutathione reductase by affinity chromatography (1977), J. Biol. Chem., 252, 6367-6372.
[Tano 1976] Tano, T.; Ishii, K.; Sugio, T.; Imai, K. A NADPH:glutathione oxidoreductase isolated from Thiobacillus thiooxidans (1976), Agric. Biol. Chem., 40, 1879-1880.
[Mannervik 1976] Mannervik, B.; Jacobsson, K.; Boggaram, V. Purification of glutathione reductase from erythrocytes by the use of affinity chromatography on 2, 5-ADP-Sepharose 4-B (1976), FEBS Lett., 66, 221-224.
[Carlberg 1975] Carlberg, I.; Mannervik, B. Purification and characterization of the flavoenzyme glutathione reductase from rat liver (1975), J. Biol. Chem., 250, 5475-5480.
[Chung 1975] Chung, Y.C.; Hurlbert, R.E. Purification and properties of the glutathione reductase of Chromatium vinosum (1975), J. Bacteriol., 123, 203-211.
[Ii 1974] Ii, I.; Sakai, H. Glutathione reductase in the sea urchin egg. I. Purification and general properties (1974), Biochim. Biophys. Acta, 350, 141-150.
[Ida 1971a] Ida, S.; Morita, Y. Studies on respiratory enzymes in rice kernel. Part VII. Purification of an acidic flavoprotein, glutathione reductase, from rice embryos (1971), Agric. Biol. Chem., 35, 1542-1549.
[Ida 1971b] Ida, S.; Morita, Y. Studies on respiratory enzymes in rice kernel. Part VIII. Enzymatic properties and physical and chemical characterization of glutathione reductase from rice embryos (1971), Agric. Biol. Chem., 35, 1550-1557.
[Boll 1969] Boll, M. Glutathione reductase from Rhodospirillum rubrum (1969), Arch. Mikrobiol., 66, 374-388.
[McCallum 1995] McCallum, M.J.; Barrett, J. The purification and properties of glutathione reductase from the cestode Moniezia expansa (1995), Int. J. Biochem. Cell Biol., 27, 393-401.
[Garcia-Alfonso 1993] Garcia-Alfonso, C.; Martinez-Galisteo, E.; Llobell, A.; Barcena, J.A.; Lopez-Barea, J. Horse-liver glutathione reductase: purification and characterization (1993), Int. J. Biochem., 25, 61-68.
[Hausladen 1994] Hausladen, A.; Alscher, R.G. Cold-hardiness-specific glutathione reductase isoenzymes in red spruce. Thermal dependence of kinetic parameters and possible regulatory mechanisms (1994), Plant Physiol., 105, 215-223.
[Serrano 1993] Serrano, A.; Llobell, A. Occurrence of two isoforms of glutathione reductase in the green alga Chlamydomonas reinhardtii (1993), Planta, 190, 199-205.
[Bohme 2000] Bohme, C.C.; Arscott, L.D.; Becker, K.; Schirmer, R.H.; Williams, C.H., Jr. Kinetic characterization of glutathione reductase from the malarial parasite Plasmodium falciparum. Comparison with the human enzyme (2000), J. Biol. Chem., 275, 37317-37323.
[Cunningham 1994] Cunningham, M.L.; Zvelebil, M.J.J.M.; Fairlamb, A.H. Mechanism of inhibition of trypanothione reductase and glutathione reductase by trivalent organic arsenicals (1994), Eur. J. Biochem., 221, 285-295.
[Nordhoff 1997] Nordhoff, A.; Tziatzios, C.; van den Broek, J.A.; Schott, M.K.; Kalbitzer, H.R.; Becker, K.; Schubert, D.; Schirmer, R.H. Denaturation and reactivation of dimeric human glutathione reductase--an assay for folding inhibitors (1997), Eur. J. Biochem., 245, 273-282.
[Levron 2000] Levron, B.; Burgot, G.; Burgot, J.L. On the reduction of dithiolethiones and dithiolylium ions by NADPH and glutathione reductase (2000), Arch. Biochem. Biophys., 382, 189-194.
[Takeda 1993] Takeda, T.; Ishikawa, T.; Shigeoka, S.; Hirayama, O.; Mitsunaga, T. Purification and characterization of glutathione reductase from Chlamydomonas reinhardtii (1993), J. Gen. Microbiol., 139, 2233-2238.
[Pandey 1997] Pandey, A.; Iyengar, L.; Katiyar, S.S. Modification of an essential amino group of glutathione reductase from yeast by pyridoxal 5'-phosphate (1997), J. Enzyme Inhib., 12, 143-154.
[Jiang 1999] Jiang, F.; Mannervik, B. Optimized heterologous expression of glutathione reductase from cyanobacterium Anabaena PCC 7120 and characterization of the recombinant protein (1999), Protein Expr. Purif., 15, 92-98.
[Francescutti 1996] Francescutti, D.; Baldwin, J.; Lee, L.; Mutus, B. Peroxynitrite modification of glutathione reductase: modeling studies and kinetic evidence suggest the modification of tyrosines at the glutathione disulfide binding site (1996), Protein Eng., 9, 189-194.
[Iio 1993] Iio, M.; Kawaguchi, H.; Sakota, Y.; Otonari, J.; Nitahara, H. Effects of polyphenols, including flavonoids, on glutathione S-transferase and glutathione reductase (1993), Biosci. Biotechnol. Biochem., 57, 1678-1680.
[Miki 1996] Miki, T.; Tsujimoto, Y.; Miyabe, S.; Sugiyama, K.i.; Izawa, S.; Inoue, Y.; Kimura, A. Oxidative stress response in yeast: purification and characterization of glutathione reductase from Hansenula mrakii (1996), Biosci. Biotechnol. Biochem., 60, 1207-1209.
[Sugio 1995] Sugio, T.; Matsugi, S.; Tanaka, T.; Fujita, M.; Tano, T. Purification and some properties of glutathione reductase from iron-oxidizing bacterium Thiobacillus ferrooxidans (1995), Biosci. Biotechnol. Biochem., 59, 1568-1570.
[Danielson 1999] Danielson, U.H.; Jiang, F.; Hansson, L.O.; Mannervik, B. Probing the kinetic mechanism and coenzyme specificity of glutathione reductase from the Cyanobacterium Anabaena PCC 7120 by redesign of the pyridine-nucleotide-binding site (1999), Biochemistry, 38, 9254-9263.
[De Lamotte 2000] De Lamotte, F.; Vianey-Liaud, N.; Duviau, M.P.; Kobrehel, K. Glutathione reductase in wheat grain. 1. Isolation and characterization (2000), J. Agric. Food Chem., 48, 4978-4983.
[Lascano 2001] Lascano, H.R.; Casano, L.M.; Melchiorre, M.N.; Trippi, V.S. Biochemical and molecular characterisation of wheat chloroplastic glutathione reductase (2001), Biol. Plant., 44, 509-516.
[Krauth-Siegel 1989] Krauth-Siegel, R.L.; Jockers-Scheruebl, M.C.; Becker, K.; Schirmer, R.H. NADPH-dependent disulphide reductases (1989), Biochem. Soc. Trans., 17, 315-317.
[Stoll 1997] Stoll, V.S.; Simpson, S.J.; Krauth-Siegel, R.L.; Walsh, C.T.; Pai, E.F. Glutathione reductase turned into trypanothione reductase: structural analysis of an engineered change in substrate specificity (1997), Biochemistry, 36, 6437-6447.
[Montrichard 1999] Montrichard, F.; Le Guen, F.; Laval-Martin, D.L.; Davioud-Charvet, E. Evidence for the co-existence of glutathione reductase and trypanothione reductase in the non-trypanosomatid Euglenozoa: Euglena gracilis Z (1999), FEBS Lett., 442, 29-33.
[Gallwitz 1999] Gallwitz, H.; Bonse, S.; Martinez-Cruz, A.; Schlichting, I.; Schumacher, K.; Krauth-Siegel, R.L. Ajoene is an inhibitor and subversive substrate of human glutathione reductase and Trypanosoma cruzi trypanothione reductase: crystallographic, kinetic, and spectroscopic studies (1999), J. Med. Chem., 42, 364-372.
[Tsai 2005] Tsai, Y.C.; Hong, C.Y.; Liu, L.F.; Kao, C.H. Expression of ascorbate peroxidase and glutathione reductase in roots of rice seedlings in response to NaCl and H2O2 (2005), J. Plant Physiol., 162, 291-299.
[Erat 2005a] Erat, M.; Demir, H.; Sakiroglu, H. Purification of glutathione reductase from chicken liver and investigation of kinetic properties (2005), Appl. Biochem. Biotechnol., 125, 127-138.
[Landino 2004] Landino, L.M.; Moynihan, K.L.; Todd, J.V.; Kennett, K.L. Modulation of the redox state of tubulin by the glutathione/glutaredoxin reductase system (2004), Biochem. Biophys. Res. Commun., 314, 555-560.
[Knapp 2004] Knapp, K.G.; Swartz, J.R. Cell-free production of active E. coli thioredoxin reductase and glutathione reductase (2004), FEBS Lett., 559, 66-70.
[Savvides 2002] Savvides, S.N.; Scheiwein, M.; Bohme, C.C.; Arteel, G.E.; Karplus, P.A.; Becker, K.; Schirmer, R.H. Crystal structure of the antioxidant enzyme glutathione reductase inactivated by peroxynitrite (2002), J. Biol. Chem., 277, 2779-2784.
[Sarma 2003] Sarma, G.N.; Savvides, S.N.; Becker, K.; Schirmer, M.; Schirmer, R.H.; Karplus, P.A. Glutathione reductase of the malarial parasite Plasmodium falciparum: crystal structure and inhibitor development (2003), J. Mol. Biol., 328, 893-907.
[Rendon 2004] Rendon, J.L.; del Arenal, I.P.; Guevara-Flores, A.; Uribe, A.; Plancarte, A.; Mendoza-Hernandez, G. Purification, characterization and kinetic properties of the multifunctional thioredoxin-glutathione reductase from Taenia crassiceps metacestode (cysticerci) (2004), Mol. Biochem. Parasitol., 133, 61-69.
[Henderson 1991] Henderson, G.B.; Murgolo, N.J.; Kuriyan, J.; Osapay, K.; Kominos, D.; Berry, A.; Scrutton, N.S.; Hinchliffe, N.W.; Perham, R.N.; Cerami, A. Engineering the substrate specificity of glutathione reductase toward that of trypanothione reduction (1991), Proc. Natl. Acad. Sci. USA, 88, 8769-8773.
[Sahoo 2006] Sahoo, R.; Dutta, T.; Das, A.; Sinha Ray, S.; Sengupta, R.; Ghosh, S. Effect of nitrosative stress on Schizosaccharomyces pombe: inactivation of glutathione reductase by peroxynitrite (2006), Free Radic. Biol. Med., 40, 625-631.
[Bauer 2006] Bauer, H.; Fritz-Wolf, K.; Winzer, A.; Kuehner, S.; Little, S.; Yardley, V.; Vezin, H.; Palfey, B.; Schirmer, R.H.; Davioud-Charvet, E. A fluoro analogue of the menadione derivative 6-[2-(3-methyl)-1,4-naphthoquinolyl]hexanoic acid is a suicide substrate of glutathione reductase. Crystal structure of the alkylated human enzyme (2006), J. Am. Chem. Soc., 128, 10784-10794.
[Scott 2008] Scott, D.; Toney, M.; Muzikar, M. Harnessing the mechanism of glutathione reductase for synthesis of active site bound metallic nanoparticles and electrical connection to electrodes (2008), J. Am. Chem. Soc., 130, 865-874.
[Morin 2008] Morin, C.; Besset, T.; Moutet, J.C.; Fayolle, M.; Brueckner, M.; Limosin, D.; Becker, K.; Davioud-Charvet, E. The aza-analogues of 1,4-naphthoquinones are potent substrates and inhibitors of plasmodial thioredoxin and glutathione reductases and of human erythrocyte glutathione reductase (2008), Org. Biomol. Chem., 6, 2731-2742.
[Angelucci 2008] Angelucci, F.; Miele, A.E.; Boumis, G.; Dimastrogiovanni, D.; Brunori, M.; Bellelli, A. Glutathione reductase and thioredoxin reductase at the crossroad: the structure of Schistosoma mansoni thioredoxin glutathione reductase (2008), Proteins, 72, 936-945.
[Park 2009] Park, U.H.; Han, H.S.; Um, E.; An, X.H.; Kim, E.J.; Um, S.J. Redox regulation of transcriptional activity of retinoic acid receptor by thioredoxin glutathione reductase (TGR) (2009), Biochem. Biophys. Res. Commun., 390, 241-246.
[Sentuerk 2008] Sentuerk, M.; Guelcin, I.; Ciftci, M.; Kuefrevioglu, O.I. Dantrolene inhibits human erythrocyte glutathione reductase (2008), Biol. Pharm. Bull., 31, 2036-2039.
[Sentuerk 2009] Sentuerk, M.; Talaz, O.; Ekinci, D.; Cavdar, H.; Kuefrevio?lu, O.I. In vitro inhibition of human erythrocyte glutathione reductase by some new organic nitrates (2009), Bioorg. Med. Chem. Lett., 19, 3661-3663.
[Cardoso 2008] Cardoso, L.; Ferreira, S.; Hermes-Lima, M. Reductive inactivation of yeast glutathione reductase by Fe(II) and NADPH (2008), Comp. Biochem. Physiol. A, 151, 313-321.
[Tarrio 2008] Tarrio, N.; Garcia-Leiro, A.; Cerdan, M.E.; Gonzalez-Siso, M.I. The role of glutathione reductase in the interplay between oxidative stress response and turnover of cytosolic NADPH in Kluyveromyces lactis (2008), FEMS Yeast Res., 8, 597-606.
[Chen 2009] Chen, C.J.; Huang, C.Y.; Huang, J.K.; Lin, C.Y.; Lin, C.T. Cloning, expression, and purification of a functional glutathione reductase from sweet potato (Ipomoea batatas [L.] Lam): Kinetic studies and characterization (2009), J. Agric. Food Chem., 57, 4403-4408.
[Senturk 2008] Senturk, M.; Kufrevioglu, O.I.; Ciftci, M. Effects of some antibiotics on human erythrocyte glutathione reductase: an in vitro study (2008), J. Enzyme Inhib. Med. Chem., 23, 144-148.
[Senturk 2009] Senturk, M.; Irfan Kufrevioglu, O.; Ciftci, M. Effects of some analgesic anaesthetic drugs on human erythrocyte glutathione reductase: an in vitro study (2009), J. Enzyme Inhib. Med. Chem., 24, 420-424.
[Sharma 2009] Sharma, M.; Khanna, S.; Bulusu, G.; Mitra, A. Comparative modeling of thioredoxin glutathione reductase from Schistosoma mansoni: a multifunctional target for antischistosomal therapy (2009), J. Mol. Graph. Model., 27, 665-675.
[Iribarne 2009] Iribarne, F.; Paulino, M.; Aguilera, S.; Tapia, O. Assaying phenothiazine derivatives as trypanothione reductase and glutathione reductase inhibitors by theoretical docking and Molecular Dynamics studies (2009), J. Mol. Graph. Model., 28, 371-381.
[Rousar 2010] Rousar, T.; Parik, P.; Kucera, O.; Bartos, M.; Cervinkova, Z. Glutathione reductase is inhibited by acetaminophen-glutathione conjugate in vitro (2010), Physiol. Res., 59, 225-232.
[Zhao 2009a] Zhao, Y.; Seefeldt, T.; Chen, W.; Wang, X.; Matthees, D.; Hu, Y.; Guan, X. Effects of glutathione reductase inhibition on cellular thiol redox state and related systems (2009), Arch. Biochem. Biophys., 485, 56-62.
[Grellier 2010] Grellier, P.; Maroziene, A.; Nivinskas, H.; Sarlauskas, J.; Aliverti, A.; Cenas, N. Antiplasmodial activity of quinones: roles of aziridinyl substituents and the inhibition of Plasmodium falciparum glutathione reductase (2010), Arch. Biochem. Biophys., 494, 32-39.
[Li 2010] Li, S.; Zhang, J.; Li, J.; Chen, D.; Matteucci, M.; Curd, J.; Duan, J.X. Inhibition of both thioredoxin reductase and glutathione reductase may contribute to the anticancer mechanism of TH-302 (2010), Biol. Trace Elem. Res., 136, 294-301.
[Zhao 2009b] Zhao, Y.; Seefeldt, T.; Chen, W.; Carlson, L.; Stoebner, A.; Hanson, S.; Foll, R.; Matthees, D.P.; Palakurthi, S.; Guan, X. Increase in thiol oxidative stress via glutathione reductase inhibition as a novel approach to enhance cancer sensitivity to X-ray irradiation (2009), Free Radic. Biol. Med., 47, 176-183.
[Tandogan 2010b] Tandogan, B.; Ulusu, N.N. Inhibition of purified bovine liver glutathione reductase with some metal ions (2010), J. Enzyme Inhib. Med. Chem., 25, 68-73.
[Liu 2009] Liu, X.; Sturla, S.J. Profiling patterns of glutathione reductase inhibition by the natural product illudin S and its acylfulvene analogues (2009), Mol. Biosyst., 5, 1013-1024.
[Can 2010] Can, B.; Kulaksiz Erkmen, G.; Dalmizrak, O.; Ogus, I.H.; Ozer, N. Purification and characterisation of rat kidney glutathione reductase (2010), Protein J., 29, 250-256.
[Tandogan 2011] Tandogan, B.; Guevenc, A.; Calis, I.; Ulusu, N.N. In vitro effects of compounds isolated from Sideritis brevibracteata on bovine kidney cortex glutathione reductase (2011), Acta Biochim. Pol., 58, 471-475.
[Kim 2012] Kim, I.S.; Kim, Y.S.; Yoon, H.S. Glutathione reductase from Oryza sativa increases acquired tolerance to abiotic stresses in a genetically modified Saccharomyces cerevisiae strain (2012), J. Microbiol. Biotechnol., 22, 1557-1567.
[Yadav 2013] Yadav, S.S.; Srikanth, E.; Singh, N.; Rathaur, S. Identification of GR and TrxR systems in Setaria cervi: Purification and characterization of glutathione reductase (2013), Parasitol. Int., 62, 193-198.
[Wu 2013] Wu, T.M.; Lin, W.R.; Kao, Y.T.; Hsu, Y.T.; Yeh, C.H.; Hong, C.Y.; Kao, C.H. Identification and characterization of a novel chloroplast/mitochondria co-localized glutathione reductase 3 involved in salt stress response in rice (2013), Plant Mol. Biol., 83, 379-390.
[Gill 2013] Gill, S.S.; Anjum, N.A.; Hasanuzzaman, M.; Gill, R.; Trivedi, D.K.; Ahmad, I.; Pereira, E.; Tuteja, N. Glutathione and glutathione reductase: a boon in disguise for plant abiotic stress defense operations (2013), Plant Physiol. Biochem., 70, 204-212.
[Ji 2015] Ji, M.; Barnwell, C.V.; Grunden, A.M. Characterization of recombinant glutathione reductase from the psychrophilic Antarctic bacterium Colwellia psychrerythraea (2015), Extremophiles, 19, 863-874 .
[Venancio-Brochi 2021] Venancio-Brochi, J.C.; Pereira, L.M.; Calil, F.A.; Teixeira, O.; Baroni, L.; Abreu-Filho, P.G.; Braga, G.U.L.; Nonato, M.C.; Yatsuda, A.P. Glutathione reductase A cytoplasmic antioxidant enzyme and a potential target for phenothiazinium dyes in Neospora caninum (2021), Int. J. Biol. Macromol., 187, 964-975 .
[Wang 2020] Wang, Y.; Wang, Q.; Hou, Y. A new cold-adapted and salt-tolerant glutathione reductase from antarctic psychrophilic bacterium Psychrobacter sp. and its resistance to oxidation (2020), Int. J. Mol. Sci., 21, 420 .